Pathway figure: Emerging roles for the autophagy machinery in extracellular vesicle biogenesis and secretion
Paper: Emerging roles for the autophagy machinery in extracellular vesicle biogenesis and secretion. Andrew M. Leidal, et al. FASEB Bioadv. 2021 May;3(5):377-386. PMC8103724, F1
Candidate Homo sapiens genes, from OCR of the figure and alias matching: MTOR, MLST8, ULK1, ULK2, ATG13, ATG14, ATG3, ATG7, ATG12, VAMP8, SNAP29, STX17
Candidate Mus musculus genes, from OCR of the figure and alias matching: Mtor, Mlst8, Ulk1, Ulk2, Atg13, Atg14, Atg3, Atg7, Atg12, Vamp8, Snap29, Stx17

Caption: The classical autophagy pathway. Signals are integrated by the core autophagy machinery, which hierarchically regulate individual steps within the autophagy pathway. Formation of the pre‐autophagosomal structure (PAS), the first step in the autophagy pathway, is controlled by the ULK1‐ATG13‐FIP200 kinase complex. Nutrients and growth factors (e.g. amino acids, IGF‐1) trigger signaling through growth factor receptors. Ultimately, these signals converge upon the mammalian target of rapamycin complex 1 (mTORC1) comprised of mTOR, RAPTOR and mLST8, as well as AMPK, which reciprocally modify the ULK complex to regulate its functions in PAS formation. The PAS is subsequently modified by the Beclin‐1‐ATG14‐VPS34 complex to mediate formation of the isolation membrane. Expansion of the isolation membrane is associated with two ubiquitin‐like reactions involving ATG7, ATG5, ATG12, ATG16 and ATG3 which ultimately conjugate phosphatidylethanolamine (PE) to microtubule‐associated protein 1 light chain 3 (MAP1LC3B; also known as LC3) and other ATG8 family proteins. LC3‐PE targets LC3 to autophagosomal membranes where it facilitates membrane expansion and cargo sequestration. Finally, the autophagosome double‐membrane is sealed and captured cargo targeted to the lysosome through autophagosome‐lysosome fusion. In this schematic, arrows indicate activating signals, whereas blunt‐end lines represent inhibitory signals
